A biochemical reaction

[Equation]
trans,trans-Farnesyl diphosphate <=> (-)-alpha-Gurjunene + Diphosphate

[Compounds]
Diphosphate (C00013, H4P2O7)
trans,trans-Farnesyl diphosphate (C00448, C15H28O7P2)
(-)-alpha-Gurjunene (C19734, C15H24)

[Substrate-product pairs]
trans,trans-Farnesyl diphosphate / (-)-alpha-Gurjunene (RC02576)

The reaction described above: (2E,6E)-farnesyl-diphosphate diphosphate-lyase [(-)-alpha-gurjunene-forming]
KEGG reaction R09606

[Enzymes]
alpha-gurjunene synthase (EC 4.2.3.72)

[Cross-references]
RHEA: 29510
